MNXR151996: sepiapterin reductase (L-erythro-7,8-dihydrobiopterin forming)

Reaction: L-sepiapterin + H(+) + NADPH = NADP(+) + D-erythro-7,8-dihydrobiopterin
Mass and charge balanced.
Compounds:
- L-sepiapterin (MNXM1002; chebi:194527), C9H11N5O3, charge 0, SMILES C[C@H](O)C(=O)C1=NC2=C(N=C(N)NC2=O)NC1
- H(+) (MNXM1; mnx:PROTON), H, charge 1, SMILES [H+]
- NADPH (MNXM738702; chebi:57783), C21H26N7O17P3, charge -4, SMILES NC(=O)C1=CN([C@@H]2O[C@H](COP(=O)([O-])OP(=O)([O-])OC[C@H]3O[C@@H](N4C=NC5=C4N=CN=C5N)[C@H](OP(=O)([O-])[O-])[C@@H]3O)[C@@H](O)[C@H]2O)C=CC1
- NADP(+) (MNXM5; chebi:58349), C21H25N7O17P3, charge -3, SMILES NC(=O)C1=CC=C[N+]([C@@H]2O[C@H](COP(=O)([O-])OP(=O)([O-])OC[C@H]3O[C@@H](N4C=NC5=C4N=CN=C5N)[C@H](OP(=O)([O-])[O-])[C@@H]3O)[C@@H](O)[C@H]2O)=C1
- D-erythro-7,8-dihydrobiopterin (MNXM730233; chebi:15375), C9H13N5O3, charge 0, SMILES C[C@@H](O)[C@@H](O)C1=NC2=C(NC1)NC(N)=NC2=O
EC numbers: 1.1.1.153 (sepiapterin reductase (L-erythro-7,8-dihydrobiopterin forming)); 1.1.1.53 (3alpha(or 20beta)-hydroxysteroid dehydrogenase)

The same reaction in each source database:
- SABIO-RK 2829: NADP+ + 7,8-Dihydrobiopterin = H+ + NADPH + Sepiapterin
